LAMA2
Organism: Homo sapiens
Protein name: Laminin subunit alpha-2

Ligands in cell-cell communication lists:
- DAG1 (Dystroglycan 1): listed by Baccin 2019 (via LIANA); most lists have ligand and receptor the other way round